Pathway figure: Schematics of the proposed participation of Pi4ka and PI3Ks in the FGF  signaling cascade in the developing fin bud mesenchyme
Paper: Crucial role of phosphatidylinositol 4-kinase IIIα in development  of zebrafish pectoral fin is linked to phosphoinositide 3-kinase and FGF  signaling. Hui Ma, et al. J Cell Sci. 2009 Dec 1;122(23):4303-4310. PMC2779132, F6

Caption: Schematics of the proposed participation of Pi4ka and PI3Ks in the FGF signaling cascade in the developing fin bud mesenchyme. Pi4ka contributes to the generation of the PtdIns(4,5)P2 pool that is converted by the PI3Ks to PtdIns(3,4,5)P3 in the plasma membrane. Production of this latter lipid activates the Akt signaling cascade that regulates a host of downstream genes important for proliferation or protection of the cells from apoptosis. One of the most important genes regulated by this pathway is the MAPK phosphatase, MKP3 that is a key intermediate in driving pectoral fin development (). This phosphatase keeps a right balance between MAPK and the Akt pathways. The right panel shows the FGF signaling cascade in which the Fgf24-positive cell migration appears to be the first step showing impairment after Pi4ka depletion.
